ZDB-PUB-190418-11 hist2h3ca1 Drer
GO-CAM causal activity model. Organism: Danio rerio.
Gene products: hist2h3ca1

Activities:
1. activity of hist2h3ca1 [PMID 30991053]
   is causally upstream of or within lens development in camera-type eye [PMID 30991053]